Organism: Homo sapiens
Source: OmniPath curated transcription factor targets

Targets, with the resources that list them (2):
- DCDC2 (doublecortin domain containing 2): CollecTRI, DoRothEA, ExTRI, SIGNOR, TRRUST; PMID 22733135
- SPRR1B (small proline rich protein 1B): ARACNe-GTEx, CollecTRI, DoRothEA, ExTRI, GEREDB, SIGNOR, TRRUST; PMID 12682075

Transcription factor: EHF (ETS homologous factor)
